# BRD1
Organism: Homo sapiens
Identifier: O95696
Protein name: Bromodomain-containing protein 1

Regulation collected from pathway and interaction resources:
Binding partners, no direction known: CEP126 [HPRD, SPIKE; PMID 16169070, 17145710]; MCC [HINT, HuRI, IntAct; PMID 33961781, 32296183]; VIM [HPRD, SPIKE; PMID 16169070]

Intercellular roles and location: intracellular, receptor